AKAP12: innate immunity interactions
Curated in InnateDB. Organism: Homo sapiens.

- ADRB2 physically associates with AKAP12 (physical association). coimmunoprecipitation, epithelial cell, carcinoma cell, PMID 11309381
- ADRB2 physically associates with AKAP12 (physical association). coimmunoprecipitation, epithelial cell, carcinoma cell, PMID 9880537